Pathway: selenocysteinyl-tRNA(Sec) biosynthesis
Organism: Bartonella quintana (strain Toulouse) (Rochalimaea quintana)

Class: Aminoacyl-tRNA biosynthesis

Sub-pathway: L-seryl-tRNA(Sec) from L-serine and tRNA(Sec)
Step 1 of 1: Serine--tRNA ligase, gene serS (BQ04770), UniProt Q6G036, EC 6.1.1.11
  tRNA(Ser) + L-serine + ATP = L-seryl-tRNA(Ser) + AMP + diphosphate + H(+) [RHEA:12292]
  tRNA(Sec) + L-serine + ATP = L-seryl-tRNA(Sec) + AMP + diphosphate + H(+) [RHEA:42580]
  Location: Cytoplasm
  Evidence for the pathway: by sequence model
